Protein complexes predicted from mass spectrometry experiments, hu.MAP 3.0, confidence level 6 of 6 (1 is the highest)
Organism: Homo sapiens

Complex 13002.1: BEND3, RBPJL
Complex 13003.1: NMT2, NMT1, MARCKSL1, DEFB1, CIMAP1D, SPMIP4, LRATD2, AIFM3, AIFM2, ANGPTL4, HEBP1
Complex 13004.1: UCP2, RNASEL, IL13RA2, TATDN2, SIK2, STOML1
Complex 13005.1: NKX2-5, ARHGAP27, ARHGAP12, SHANK3
Complex 13006.1: PEPD, CASP3, SLC35A1, KCNA10
Complex 13007.1: MBTPS2, NKAIN1, LPAR3
Complex 13008.1: PUS7L, EPS8L2
Complex 13009.1: FNIP1, FNIP2
Complex 13010.1: CAV2, GOLT1A, GPR141, TMEM147, TTYH3
Complex 13011.1: PDE5A, AIPL1
Complex 13012.1: VRK3, PRR22, YY1AP1
Complex 13013.1: KRT2, MRGBP
Complex 13014.1: NEFH, GLTP
Complex 13015.1: ZNF726, ZNF716, TRIM24, TRIM28, ZNF718, ZNF311, ZNF678, ZNF621, ZNF354C, ZNF595, ZNF333, TRIM39
Complex 13016.1: PITX3, S100P
Complex 13017.1: ACP2, TRHR
Complex 13018.1: ANGPTL7, DCT, SHISAL1, FBLN7, TXNDC11, CHST9, LHFPL1, OLFM1, EDEM2
Complex 13019.1: PGGT1B, HEYL
Complex 13020.1: SLC27A2, SLC4A8, ITPRIPL2, PNPLA3
Complex 13021.1: CD63, SLC5A1, SLC5A9
Complex 13022.1: CLIC3, PAN2, PAN3, GORAB, TC2N, CADPS, MARF1
Complex 13023.1: UTP14C, PIH1D2, RERG, UTP14A
Complex 13024.1: LHX8, FIGLA, POFUT2
Complex 13025.1: PLPP1, PLPP3, TNFRSF10C, SCAMP1, PLPP2, SLC29A2, SLC29A4, SLC41A1, STEAP2, SLC46A1, TMEM47, TMEM175, SLC26A6, TMEM184C
Complex 13026.1: RBM46, REV1
Complex 13027.1: DCST1, LSMEM2, MOSPD2, ADAM22
Complex 13028.1: PANK2, PANK3
Complex 13029.1: WDR27, RBMXL3, ADAM18
Complex 13030.1: HOXB8, FAM110D
Complex 13031.1: CENPX, CHP2, FANCM, CENPS, FAAP24
Complex 13032.1: PEX6, HPSE2
Complex 13033.1: MMP3, MMP10, PPIC, MMEL1, TIGD7
Complex 13034.1: DUS1L, SLCO4C1, FLAD1, FOXD3, SLC45A1
Complex 13035.1: VCP, UBXN2A, UBXN2B, VCF1, ASPSCR1, NSFL1C
Complex 13036.1: CDC7, IQGAP2, DBF4
Complex 13037.1: HUNK, TUBA3E, OSGIN1, RPS6KA6
Complex 13038.1: PLOD2, PLOD3, COL2A1, COL4A1, COL5A2, COL4A2, C1QTNF9, COL6A3, MMP9, COL5A1, COL8A2, COL8A1, COL4A5, COL18A1, COL4A4, FOXA1, PLOD1, COL14A1, COL4A6, COL9A3, COL9A2, COL13A1, LAIR2, COL23A1, COLGALT2, OSCAR, COLGALT1, ZNF75A, COL21A1, DOK1, COL12A1, ZBED2, COLEC11, C1QTNF6, C1QTNF1, C1QTNF3, COL25A1, MARCO, COL17A1, COLQ
Complex 13039.1: ZSCAN26, KYAT3, ZHX1-C8orf76, FDXACB1, THUMPD1
Complex 13040.1: RIMOC1, CPE, TAFA2
Complex 13041.1: ZNF749, LRP3, ZNF623, ZNF17, FBLN2, EFEMP1, LTBP2, ZNF628, ZNF497, ZNF664, ZNF709, ZNF607, ZNF251
